Organism: Pseudomonas putida (Arthrobacter siderocapsulatus)

Sub-pathway: catechol from benzene
Step 1 of 2: Benzene 1,2-dioxygenase system ferredoxin--NAD(+) reductase subunit, gene bedA, UniProt Q07946, EC 1.18.1.3
  2 reduced [2Fe-2S]-[ferredoxin] + NAD(+) + H(+) = 2 oxidized [2Fe-2S]-[ferredoxin] + NADH [RHEA:16521]
  Cofactors: FAD
  Function: Part of the electron transfer component of benzene 1,2-dioxygenase, transfers electrons from ferredoxin to NADH.
Step 1 of 2: Benzene 1,2-dioxygenase system ferredoxin subunit, gene bedB, UniProt Q07947
  Function: This protein seems to be a 2Fe-2S ferredoxin.
Step 1 of 2: Benzene 1,2-dioxygenase subunit alpha, gene bedC1, UniProt Q07944, EC 1.14.12.3
  benzene + NADH + O2 + H(+) = cis-1,2-dihydrobenzene-1,2-diol + NAD(+) [RHEA:13813]
  Cofactors: [2Fe-2S] cluster, Fe cation
Step 1 of 2: Benzene 1,2-dioxygenase subunit beta, gene bedC2, UniProt Q07945, EC 1.14.12.3
  benzene + NADH + O2 + H(+) = cis-1,2-dihydrobenzene-1,2-diol + NAD(+) [RHEA:13813]
  Function: The beta subunit may be responsible for the substrate specificity of the enzyme.
Step 1 of 2: Benzene 1,2-dioxygenase subunit alpha, gene bnzA, UniProt P0C618, EC 1.14.12.3, 1.14.12.11
  benzene + NADH + O2 + H(+) = cis-1,2-dihydrobenzene-1,2-diol + NAD(+) [RHEA:13813]
  toluene + NADH + O2 + H(+) = (1S,2R)-3-methylcyclohexa-3,5-diene-1,2-diol + NAD(+) [RHEA:16737]
  Cofactors: [2Fe-2S] cluster, Fe cation
  Function: Catalyzes both the oxidation of benzene and toluene.
Step 1 of 2: Benzene 1,2-dioxygenase subunit beta, gene bnzB, UniProt P0C619, EC 1.14.12.3, 1.14.12.11
  benzene + NADH + O2 + H(+) = cis-1,2-dihydrobenzene-1,2-diol + NAD(+) [RHEA:13813]
  toluene + NADH + O2 + H(+) = (1S,2R)-3-methylcyclohexa-3,5-diene-1,2-diol + NAD(+) [RHEA:16737]
  Cofactors: [2Fe-2S] cluster, Fe cation
  Function: Catalyzes both the oxidation of benzene and toluene. The beta subunit may be responsible for the substrate specificity of the enzyme.
Step 1 of 2: Benzene 1,2-dioxygenase system ferredoxin subunit, gene bnzC, UniProt P08086
  Function: This protein seems to be a 2Fe-2S ferredoxin.
Step 1 of 2: Benzene 1,2-dioxygenase system ferredoxin--NAD(+) reductase component, gene bnzD, UniProt P08087, EC 1.18.1.3
  2 reduced [2Fe-2S]-[ferredoxin] + NAD(+) + H(+) = 2 oxidized [2Fe-2S]-[ferredoxin] + NADH [RHEA:16521]
  Cofactors: FAD
  Function: Part of the electron transfer component of benzene 1,2-dioxygenase, transfers electrons from ferredoxin (BnzC) to NADH.
Step 2 of 2: Cis-1,2-dihydrobenzene-1,2-diol dehydrogenase, gene bnzE, UniProt P08088, EC 1.3.1.19
  cis-1,2-dihydrobenzene-1,2-diol + NAD(+) = catechol + NADH + H(+) [RHEA:15457]

Pathway: benzene degradation (aromatic compound metabolism) in Pseudomonas putida (Arthrobacter siderocapsulatus).
